Organism: Thermoanaerobacter sp. (strain X514)

Member: Cobyric acid synthase, gene cobQ (Teth514_0300), UniProt B0K2J6
  Function: Catalyzes amidations at positions B, D, E, and G on adenosylcobyrinic A,C-diamide. NH(2) groups are provided by glutamine, and one molecule of ATP is hydrogenolyzed for each amidation.
  Evidence for the pathway: by sequence model

Sub-pathway: cob(II)yrinate a,c-diamide from sirohydrochlorin (anaerobic route)
Step 6 of 10: Cobalt-precorrin-5B C(1)-methyltransferase, gene cbiD (Teth514_0309), UniProt B0K2K5, EC 2.1.1.195
  Co-precorrin-5B + S-adenosyl-L-methionine = Co-precorrin-6A + S-adenosyl-L-homocysteine [RHEA:26285]
  Evidence for the pathway: by sequence model

Sub-pathway: adenosylcobalamin from cob(II)yrinate a,c-diamide
Step 7 of 7: Adenosylcobinamide-GDP ribazoletransferase, gene cobS (Teth514_0306), UniProt B0K2K2, EC 2.7.8.26
  alpha-ribazole + adenosylcob(III)inamide-GDP = adenosylcob(III)alamin + GMP + H(+) [RHEA:16049]
  alpha-ribazole 5'-phosphate + adenosylcob(III)inamide-GDP = adenosylcob(III)alamin 5'-phosphate + GMP + H(+) [RHEA:23560]
  Cofactors: Mg(2+)
  Location: Cell membrane; Multi-pass membrane protein
  Function: Joins adenosylcobinamide-GDP and alpha-ribazole to generate adenosylcobalamin (Ado-cobalamin). Also synthesizes adenosylcobalamin 5'-phosphate from adenosylcobinamide-GDP and alpha-ribazole 5'-phosphate.
  Evidence for the pathway: by sequence model

Pathway: adenosylcobalamin biosynthesis (cofactor biosynthesis) in Thermoanaerobacter sp. (strain X514).
